MNXR165343: phosphorylated butenolide synthase

Reaction: a soluble [acyl-carrier protein] + 2-oxo-3-(phosphooxy)propyl 8-methyl-3-oxodecanoate = an 8-methyl-3-oxodecanoyl-[acp] + dihydroxyacetone phosphate
Mass and charge balanced.
Compounds:
- a soluble [acyl-carrier protein] (MNXM740695; metacycM:ACP), C14H25N3O8PS*2, charge -1, SMILES [*]N[C@@H](COP(=O)([O-])OCC(C)(C)[C@@H](O)C(=O)NCCC(=O)NCCS)C([*])=O
- 2-oxo-3-(phosphooxy)propyl 8-methyl-3-oxodecanoate (MNXM819634; metacycM:CPD1UA-57), C14H23O8P, charge -2, SMILES CCC(C)CCCCC(=O)CC(=O)OCC(=O)COP(=O)([O-])[O-]
- an 8-methyl-3-oxodecanoyl-[acp] (MNXM744083; metacycM:a-3-oxo-8-methyl-decanoyl-acp), C25H43N3O10PS*2, charge -1, SMILES [*]N[C@@H](COP(=O)([O-])OCC(C)(C)[C@@H](O)C(=O)NCCC(=O)NCCSC(=O)CC(=O)CCCCC(C)CC)C([*])=O
- dihydroxyacetone phosphate (MNXM77; chebi:57642), C3H5O6P, charge -2, SMILES O=C(CO)COP(=O)([O-])[O-]
EC numbers: 2.3.1.277 (phosphorylated butenolide synthase)

The same reaction in each source database:
- MetaCyc RXN1UA-66: an 8-methyl-3-oxodecanoyl-[acp] + glycerone phosphate => 2-oxo-3-(phosphooxy)propyl 8-methyl-3-oxodecanoate + a soluble [acyl-carrier protein]
